# AP-3 complex
Type: complex
Organism: Homo sapiens
Identifier: SIGNOR-C247
Members: AP3B1, AP3D1, AP3S1, AP3M1

Curated causal relations that act on it:
1. RAB32 (Ras-related protein Rab-32) up-regulates the activity of AP-3 complex (complex) by relocalization.
  Evidence (PMID 23247405; Homo sapiens): Rab32 and Rab38 interact physically and colocalize with BLOC-2, AP-1 and AP-3 These results indicate that Rab32 and Rab38 operate in the same pathways previously defined for AP-1, AP-3 and BLOC-2 and suggest they are the specific proteins that divert AP-1, AP-3 and BLOC-2-dependent cargoes to maturing melanosomes and away from lysosomes.
2. RAB38 (Ras-related protein Rab-38) up-regulates the activity of AP-3 complex (complex) by relocalization.
  Evidence (PMID 23247405; Homo sapiens): Rab32 and Rab38 interact physically and colocalize with BLOC-2, AP-1 and AP-3 These results indicate that Rab32 and Rab38 operate in the same pathways previously defined for AP-1, AP-3 and BLOC-2 and suggest they are the specific proteins that divert AP-1, AP-3 and BLOC-2-dependent cargoes to maturing melanosomes and away from lysosomes.
3. AP3B1 (AP-3 complex subunit beta-1) is a component of AP-3 complex (complex).
  Evidence (PMID 21097499; Homo sapiens): Key components of this system are the heterotetrameric adaptor protein (AP)4 complexes, AP-1 (gamma-beta1-mi1-sigma1), AP-2 (α-beta2-mi2-sigma2), AP-3 (delta-beta3-mi3-sigma3), and AP-4 (epsilon-beta4-mi4-sigma4) (subunit composition shown in parentheses)
4. AP3D1 (AP-3 complex subunit delta-1) is a component of AP-3 complex (complex).
  Evidence (PMID 21097499; Homo sapiens): Key components of this system are the heterotetrameric adaptor protein (AP)4 complexes, AP-1 (gamma-beta1-mi1-sigma1), AP-2 (α-beta2-mi2-sigma2), AP-3 (delta-beta3-mi3-sigma3), and AP-4 (epsilon-beta4-mi4-sigma4) (subunit composition shown in parentheses)
5. AP3M1 (AP-3 complex subunit mu-1) is a component of AP-3 complex (complex).
  Evidence (PMID 21097499; Homo sapiens): Key components of this system are the heterotetrameric adaptor protein (AP)4 complexes, AP-1 (gamma-beta1-mi1-sigma1), AP-2 (α-beta2-mi2-sigma2), AP-3 (delta-beta3-mi3-sigma3), and AP-4 (epsilon-beta4-mi4-sigma4) (subunit composition shown in parentheses)
6. AP3S1 (AP-3 complex subunit sigma-1) is a component of AP-3 complex (complex).
  Evidence (PMID 21097499; Homo sapiens): Key components of this system are the heterotetrameric adaptor protein (AP)4 complexes, AP-1 (gamma-beta1-mi1-sigma1), AP-2 (α-beta2-mi2-sigma2), AP-3 (delta-beta3-mi3-sigma3), and AP-4 (epsilon-beta4-mi4-sigma4) (subunit composition shown in parentheses)